MNXR119039: ferric-chelate reductase [NAD(P)H]

Reaction: NAD(P) (MNXM137) + 2 a siderophore-bound Fe(II) (MNXM147434) = NAD(P)H (MNXM162231) + 2 a reduced cytochrome cL (MNXM726780)
Not balanced or not checked.
EC numbers: 1.16.1.10 (ferric-chelate reductase [NAD(P)H])

The same reaction in each source database:
- MetaCyc RXN-14961: 2 a siderophore-bound Fe(II) + NAD(P)+ + H+ <= 2 a siderophore-bound Fe(III) + NAD(P)H
- ModelSEED rxn45867: H+ + NAD-P-OR-NOP + 2 Fe2-siderophores = 2 Cytochromes-CL-Red + NADH-P-OR-NOP
